A biochemical reaction

Equation
D-Glycerate + NADP+ + CO2 <=> 2-Hydroxy-3-oxosuccinate + NADPH + H+

Compounds
NADPH (C00005, C21H30N7O17P3)
NADP+ (C00006, C21H29N7O17P3)
CO2 (C00011, CO2)
H+ (C00080, H)
D-Glycerate (C00258, C3H6O4)
2-Hydroxy-3-oxosuccinate (C03459, C4H4O6)

Substrate-product pairs
NADPH / NADP+ (RC00001)
D-Glycerate / 2-Hydroxy-3-oxosuccinate (RC00129)

Pathways
Glyoxylate and dicarboxylate metabolism (map00630)
Metabolic pathways (map01100)

This reaction is D-glycerate:NADP+ oxidoreductase (carboxylating).
KEGG reaction R01750

Enzymes
oxaloglycolate reductase (decarboxylating) (EC 1.1.1.92)

Comment
NAD+ (see R01749)

Cross-references
RHEA: 13160
